Candidate Homo sapiens genes, from OCR of the figure and alias matching: PIK3R3, PIK3CD, AKT3, PIK3R5, PIK3R4, PIK3CG, AKT2, PIK3R6, PIK3CB, AKT1, PIK3CA

Caption: This sketch graph shows potential mechanisms of ketamine-induced changes of the neurogenesis of NSPCs, based on current studies. Ketamine inhibits PI3K/Akt signaling pathway leading to the reduction of phosphorylated Akt proteins by unknown pathways. Reduction of phosphorylated Akt releases the inhibition on p27, a cell cycle inhibitor. Up-regulated p27 can inhibit its downstream factor, cdk2. Inhibited cdk2 can arrest cell cycle and inhibit the proliferation and promotes the differentiation of NSPCs. Dash arrows in the graph represents the effects of ketamine on NSPCs.
Paper: Ketamine affects the neurogenesis of rat fetal neural stem progenitor cells via the PI3K/Akt-p27 signaling pathway. Chaoxuan Dong, et al. Birth Defects Res B Dev Reprod Toxicol. ;101(5):355-363. PMC4330101, F7
Pathway figure: Ketamine affects the neurogenesis of rat fetal neural stem progenitor cells via the PI3K/Akt-p27 signaling pathway
